A drug group

This drug group is Lactic acid producing organism.
KEGG drug group DG00101

[Members]
D04345  Antibiotics-resistant lactic acid bacteriae  <JP>
D04352  Spore forming lactic acid bacteria

[Comment]
ATC code: A07FA01
